5-hydroxybenzimidazole synthase
KEGG ortholog K22465
Symbol: bzaA_B
EC: 4.1.99.23

[Reactions catalysed]
Aminoimidazole ribotide + S-Adenosyl-L-methionine + Reduced acceptor <=> 5-Hydroxybenzimidazole + 5'-Deoxyadenosine + L-Methionine + Formate + Ammonia + Orthophosphate + Acceptor (R11919)

[Pathways]
Porphyrin metabolism (map00860)
Metabolic pathways (map01100)

[Functional classification]
Enzymes > 4. Lyases > 4.1  Carbon-carbon lyases > 4.1.99  Other carbon-carbon lyases > 4.1.99.23  5-hydroxybenzimidazole synthase

[References]
Hazra AB et al. Anaerobic biosynthesis of the lower ligand of vitamin B12. Proc Natl Acad Sci U S A 112:10792-7 (2015) doi:10.1073/pnas.1509132112
